Type: synthetic organic

Targets:
A1 receptor [ADORA1] (agonist, selective; pKi 5.1; human; PMID 16518376)
A3 receptor [ADORA3] (agonist, selective; pKi 8.2; human; PMID 12919933)

Ligand: CP608,039